Text mining of the figure suggests these Homo sapiens genes: IL6, IL1B, TNF

Caption: Model of the signaling pathway in microglia activation during NMEC infection
Paper: Neonatal Meningitis-Causing Escherichia coli Induces Microglia Activation which Acts as a Double-Edged Sword in Bacterial Meningitis. Yingying Su, et al. Int J Mol Sci. 2023 Jun;24(12). PMC10298365, F5
Pathway figure: Neonatal Meningitis-Causing Escherichia coli Induces Microglia Activation which Acts as a Double-Edged Sword in Bacterial Meningitis
